Candidate Homo sapiens genes, from OCR of the figure and alias matching: TLR2, TLR4, HMGB1, CD4, GZMB, GZMA, STAT3, GSDME, GSDMB, NLRP3, GSDMC, GSDMD

Caption: Pyroptosis mediates macrophage reprogramming of the tumour immune microenvironment. The effector of tumour cell pyroptosis has the ability to reshape tumour immune microenvironment. ATP initiates macrophages to secrete IL‐8 to recruit neutrophils for infiltration, and IL‐1β promotes antigen presentation mediated by DC cells to prepare for T‐cell infiltration. In addition, it can also promote the functional activation of NK cells and CD4+ T cells and chemotaxis of macrophages to polarize M1 phenotype. The secretion of macrophages can crosstalk with other tumour cells in tumour microenvironment, which promotes the progress of tumour cell pyroptosis. TNF‐α can bind to the receptor on the surface of tumour cells, activate the pyroptosis of tumour cells through two different pathways and enhance the occurrence of anti‐tumour immune response. In addition, IL‐1α, IL‐1β, ATP and HMGB1 can all complete the pyroptosis of tumour cells by stimulating inflammatory body NLRP3. It is worth noting that GZMB has higher cutting efficiency than GZMA, which is helpful to inhibit tumour progression
Paper: Non‐apoptotic regulated cell death mediates reprogramming of the tumour immune microenvironment by macrophages. Chengpeng Sun, et al. J Cell Mol Med. 2024 Apr;28(8). PMC11037416, F5
Pathway figure: Pyroptosis mediates macrophage reprogramming of the tumour immune microenvironment
